MNXR116197: reaction in the MetaNetX namespace

Reaction: hydrogen sulfide (MNXM1366460) + a reduced two electron carrier (MNXM36) + 7-oxoheptanoic acid (MNXM4423) = 7-Mercaptoheptanoic acid (MNXM5029) + Acceptor (MNXM8975) + H2O (WATER)
Not balanced or not checked.

The same reaction in each source database:
- MetaCyc R225-RXN: 7-oxoheptanoate + hydrogen sulfide + a reduced two electron carrier => 7-mercaptoheptanoate + H2O + an oxidized electron carrier
- ModelSEED rxn47224: H2S + 7-oxoheptanoic acid + Donor-H2 = H2O + 7-mercaptoheptanoic acid + Acceptor
